# Technetium Tc-99m oxidronate Drug Metabolism (SMP0130538, PW132206)

Organism: Homo sapiens
Category: Metabolite Pathway / Metabolic

## Proteins
Solute carrier organic anion transporter family member 1B1 (SLCO1B1, Q9Y6L6)

## Compounds and other labels in the diagram
Liver

## Description
Technetium Tc-99m oxidronate is a drug that is not metabolized by the human body as determined by current research and biotransformer analysis. Technetium Tc-99m oxidronate passes through the liver and is then excreted from the body mainly through the kidney.

## References
PMID 29126136, PMID 10358072, PMID 10601278, PMID 10644574